Relations of Homo sapiens RPL7AP65 in Comparative Toxicogenomics Database, through Pathway Commons

RPL7AP65 is affected by cadmium dichloride [PMID 26472689].